Pathway: coenzyme A biosynthesis
Organism: Escherichia coli O1:K1 / APEC

Class: Cofactor biosynthesis

Sub-pathway: CoA from (R)-pantothenate
Step 1 of 5: Pantothenate kinase, gene coaA (Ecok1_39480), UniProt A1AIF2, EC 2.7.1.33
  (R)-pantothenate + ATP = (R)-4'-phosphopantothenate + ADP + H(+) [RHEA:16373]
  Location: Cytoplasm
  Evidence for the pathway: by sequence model
